ModelSEED biochemistry: compounds

12',6-diapocarotene-12',6-dial (cpd32148): formula C17H20O2, charge 0, mass 256.344; SMILES C\C(C=O)=C/C=C/C=C(C)/C=C/C=C(C)/C=C/C=O; InChIKey KPNPQLPDRUIOIR-ANYQJBHKSA-N; MetaCyc CPD-21157
3,7,3',4',5'-pentamethylmyricetin (cpd32149): formula C20H20O8, charge 0, mass 388.373; SMILES COc1cc(O)c2c(=O)c(OC)c(-c3cc(OC)c(OC)c(OC)c3)oc2c1; InChIKey SUNUQCQIFHHEOW-UHFFFAOYSA-N; synonyms myricetin 3,7,3',4',5'-pentamethyl ether; MetaCyc CPD-14945; reaction: S-Adenosyl-L-methionine + 3,7,3',5'-tetramethylmyricetin <=> S-Adenosyl-homocysteine + H+ + 3,7,3',4',5'-pentamethylmyricetin (rxn47410)
5-bromo-3-(2,4-dibromo-6-hydroxyphenoxy)benzene-1,2-diol (cpd32150): formula C12H6Br3O4, charge -1, mass 454.897; SMILES [O-]c1cc(Br)cc(Br)c1Oc1cc(Br)cc(O)c1O; InChIKey DKRYYIIVJRUKGL-UHFFFAOYSA-M; MetaCyc CPD-20596; reaction: O2 + 2 H+ + 4 Reduced-ferredoxins + 2 3,5-dibromobenzene-1,2-diol <=> 2 H2O + HBr + 4 Oxidized-ferredoxins + 5-bromo-3-(2,4-dibromo-6-hydroxyphenoxy)benzene-1,2-diol (rxn45596)
melleolide I (cpd32151): formula C24H31ClO7, charge 0, mass 466.958; SMILES COc1cc(O)c(C(=O)O[C@@H]2C[C@]3(C)[C@@H]4[C@H](C=C(CO)[C@]23O)CC(C)(C)[C@@H]4O)c(C)c1Cl; InChIKey UMEBHTBMSZKYQM-UEXMDZLUSA-N; MetaCyc CPD-20176
alpha-D-glucopyranose-(1->5)-beta-D-fructopyranose (cpd32154): formula C12H22O11, charge 0, mass 342.299; SMILES OC[C@H]1O[C@H](O[C@@H]2CO[C@](O)(CO)[C@@H](O)[C@@H]2O)[C@H](O)[C@@H](O)[C@@H]1O; InChIKey JPFGFRMPGVDDGE-GWRCVIBKSA-N; synonyms beta-leucrose; MetaCyc CPD-15715
7-dimethylamino-6-demethyl-6-deoxytetracycline (cpd32157): formula C23H26N3O7, charge -1, mass 456.474; SMILES CN(C)c1ccc(O)c2c1C[C@H]1C[C@H]3[C@H]([NH+](C)C)C([O-])=C(C(N)=O)C(=O)[C@@]3(O)C(=O)C1=C2[O-]; InChIKey PAYJRNZSLKFZAQ-KVUCHLLUSA-M; synonyms minocycline; MetaCyc CPD-19259
Coalpha-[alpha-(aden-7-yl)]-Cobeta-cyanocobamide (cpd32158): formula C59H83CoN17O14P, charge 0, mass 1344.314; SMILES CC1=C2[N+]3=C(C=C4[N+]5=C(C(C)=C6[N]7[C@@H]8[C@H](CC(N)=O)[C@]6(C)CCC(=O)NC[C@H](C)OP(=O)([O-])O[C@H]6[C@@H](O)[C@H](O[C@@H]6CO)n6c[n+](c9ncnc(N)c96)[Co-3]753([C]#N)[N+]3=C1[C@@H](CCC(N)=O)[C@](C)(CC(N)=O)[C@]83C)[C@@H](CCC(N)=O)C4(C)C)[C@@H](CCC(N)=O)[C@]2(C)CC(N)=O; InChIKey SEIQEEFQSMTJKO-CGLFAOQXSA-L; synonyms pseudo-vitamin B12; MetaCyc CPD-20858
mupirocin W4 (cpd32163): formula C26H45O8, charge -1, mass 485.637; SMILES C/C(=C\C(=O)OCCCCCCCCC(=O)[O-])C[C@H](O)[C@H](O)[C@H](O)[C@H](C)C/C=C/[C@@H](C)[C@H](C)O; InChIKey RXLFHQPFIIARMI-PNNWCEITSA-M; MetaCyc CPD-21460
tauro-beta-muricholate (cpd32164): formula C26H44NO7S, charge -1, mass 514.696; SMILES C[C@H](CCC(=O)NCCS(=O)(=O)[O-])[C@H]1CC[C@H]2[C@@H]3[C@@H](O)[C@@H](O)[C@@H]4C[C@H](O)CC[C@]4(C)[C@H]3CC[C@]12C; InChIKey XSOLDPYUICCHJX-UZUDEGBHSA-M; synonyms 5beta-cholanic acid-3alpha,6beta,7beta-triol N-(2-sulphoethy)-amide; N-(3alpha,6beta,7beta-trihydroxy-5beta-cholan-24-oyl)taurine; tauro-beta-muricholic acid; MetaCyc CPD-18800
beta-Gal-(1->6)-beta-Gal-(1->3)-Gal (cpd32166): formula C18H32O16, charge 0, mass 504.441; SMILES OC[C@H]1O[C@@H](OC[C@H]2O[C@@H](O[C@H]3[C@@H](O)[C@@H](CO)OC(O)[C@@H]3O)[C@H](O)[C@@H](O)[C@H]2O)[C@H](O)[C@@H](O)[C@H]1O; InChIKey QNWHPAQNSLSGBO-JGSLXTDVSA-N; MetaCyc CPD-21389
(9Z,12E)-tetradeca-9,12-dienoyl-CoA (cpd32167): formula C35H54N7O17P3S, charge -4, mass 969.83; SMILES C/C=C/C/C=C\CCCCCCCC(=O)SCCNC(=O)CCNC(=O)[C@H](O)C(C)(C)COP(=O)([O-])OP(=O)([O-])OC[C@H]1O[C@@H](n2cnc3c(N)ncnc32)[C@H](O)[C@@H]1OP(=O)([O-])[O-]; InChIKey UIYRZFVFYYEGIW-QKILSHGYSA-J; MetaCyc CPD-17465
2'-[O-(beta-D-glucopyranosyl)]-relomycin (cpd32168): formula C52H90NO22, charge 1, mass 1081.276; SMILES CC[C@H]1OC(=O)C[C@@H](O)[C@H](C)[C@@H](O[C@@H]2O[C@H](C)[C@@H](O[C@H]3C[C@@](C)(O)[C@@H](O)[C@H](C)O3)[C@H]([NH+](C)C)[C@H]2O[C@@H]2O[C@H](CO)[C@@H](O)[C@H](O)[C@H]2O)[C@@H](CCO)C[C@@H](C)C(=O)/C=C/C(C)=C/[C@@H]1CO[C@@H]1O[C@H](C)[C@@H](O)[C@@H](OC)[C@H]1OC; InChIKey OMYCCYUTWDTWNV-AZKJBOOCSA-O; synonyms 20-dihydro-2'-[O-(beta-D-glucopyranosyl)]-tylosin; MetaCyc CPD-15960
3,6,7,4'-tetramethylquercetagetin 3'-O-beta-D-glucoside (cpd32169): formula C25H28O13, charge 0, mass 536.488; SMILES COc1ccc(-c2oc3cc(OC)c(OC)c(O)c3c(=O)c2OC)cc1O[C@@H]1O[C@H](CO)[C@@H](O)[C@H](O)[C@H]1O; InChIKey XLAIEMDZJHCSTR-STBHGANZSA-N; MetaCyc CPD-14887; reaction: UDP-glucose + 3,6,7,4'-tetramethylquercetagetin => UDP + H+ + 3,6,7,4'-tetramethylquercetagetin 3'-O-beta-D-glucoside (rxn48440)
4-O-beta-D-mannopyranosyl-beta-D-mannopyranose (cpd32170): formula C12H22O11, charge 0, mass 342.299; SMILES OC[C@H]1O[C@@H](O[C@H]2[C@H](O)[C@H](O)[C@H](O)O[C@@H]2CO)[C@@H](O)[C@@H](O)[C@@H]1O; InChIKey GUBGYTABKSRVRQ-PZPXDAEZSA-N; synonyms beta-D-mannopyranosyl-(1->4)-beta-D-mannopyranose; MetaCyc CPD-16553
n-octadecane (cpd32171): formula C18H38, charge 0, mass 254.498; SMILES CCCCCCCCCCCCCCCCCC; InChIKey RZJRJXONCZWCBN-UHFFFAOYSA-N; MetaCyc CPD-16902
phosphatidylserine (1,2-dicis-vaccenoyl) (cpd32172): formula C42H77NO10P, charge -1, mass 787.045; SMILES CCCCCC/C=C\CCCCCCCCCC(=O)OC[C@H](COP(=O)([O-])OC[C@H]([NH3+])C(=O)[O-])OC(=O)CCCCCCCCC/C=C\CCCCCC; InChIKey CZIBEPMLQVZXGD-DGQMPYMMSA-M; synonyms phosphatidylserine (1,2-bis-cis-vaccenoyl); MetaCyc CPD-18366
uracil glycol (cpd32174): formula C4H6N2O4, charge 0, mass 146.102; SMILES O=C1NC(=O)C(O)C(O)N1; InChIKey NHOKUDODDWSIAJ-UHFFFAOYSA-N; MetaCyc CPD-18013
(2R)-1-(tert-butylamino)-3-[(4-morpholin-4-yl-1,2,5-thiadiazol-3-yl)oxy]propan-2-ol (cpd32175): formula C13H25N4O3S, charge 1, mass 316.418; SMILES CC(C)(C)[NH2+]C[C@@H](O)COc1nsnc1N1CCOCC1; InChIKey BLJRIMJGRPQVNF-SNVBAGLBSA-O; synonyms (R)-timolol; MetaCyc CPD-21380
2-((2-bromoethyl)-2-{[(2-hydroxyethyl)amino]carbonyl}-4,6-dinitroanilino)ethyl methanesulfonate (cpd32177): formula C14H19BrN4O9S, charge 0; SMILES CS(=O)(=O)OCCN(CCBr)c1c(C(=O)NCCO)cc([N+](=O)[O-])cc1[N+](=O)[O-]; InChIKey AZICEEZSDKZDHX-UHFFFAOYSA-N; synonyms PR-104A; MetaCyc CPD0-2628
beta-thujene (cpd32178): formula C10H16, charge 0, mass 136.236; SMILES CC1C=CC2(C(C)C)CC12; InChIKey GJYKUZUTZNTBEC-UHFFFAOYSA-N; synonyms 4-methyl-1-(propan-2-yl)bicyclo[3.1.0]hex-2-ene; MetaCyc CPD-20224; ChEBI 138047; reaction: Geranyldiphosphate => PPi + beta-thujene (rxn40698)
2,4,6-trinitrophenol dihydride-Meisenheimer complex, nitro form (cpd32179): formula C6H5N3O7, charge -2, mass 231.121; SMILES O=C1C(=[N+]([O-])[O-])CC([N+](=O)[O-])CC1=[N+]([O-])[O-]; InChIKey PTVPGZVYWAWWGJ-UHFFFAOYSA-N; synonyms O-[5-nitro-3-(oxidonitroso)-2-oxocyclohexylidenenitroso]oxidanidolate; MetaCyc CPD-17572; reaction: 2,4,6-trinitrophenol dihydride-Meisenheimer complex, aci-nitro form <=> 2,4,6-trinitrophenol dihydride-Meisenheimer complex, nitro form (rxn48529)
alpha-D-Man-(1->2)-alpha-D-Man-(1->2)-alpha-D-Man-(1->2)-D-Man (cpd32182): formula C24H42O21, charge 0, mass 666.583; SMILES OC[C@H]1O[C@@H](O[C@@H]2[C@H](O[C@@H]3[C@H](O[C@H]4[C@H](O)[C@H](O)[C@H](O)O[C@@H]4CO)O[C@H](CO)[C@@H](O)[C@@H]3O)O[C@H](CO)[C@@H](O)[C@@H]2O)[C@@H](O)[C@@H](O)[C@@H]1O; InChIKey RILRCSAJVRKAFD-JDDBNGRQSA-N; MetaCyc CPD-20116
(2S)-2-amino-3-[(1R,4R)-4-hydroxycyclohex-2-en-1-yl]propanoate (cpd32183): formula C9H15NO3, charge 0, mass 185.222; SMILES [NH3+][C@@H](C[C@@H]1C=C[C@H](O)CC1)C(=O)[O-]; InChIKey IDAZNKKJQCQDMT-CSMHCCOUSA-N; MetaCyc CPD-17556
N-acetyl-beta-L-quinovosamine (cpd32184): formula C8H15NO5, charge 0, mass 205.21; SMILES CC(=O)N[C@H]1[C@H](O)[C@@H](O)[C@H](C)O[C@@H]1O; InChIKey XOCCAGJZGBCJME-DQPRTBOESA-N; MetaCyc CPD-15681
4H-imidazole (cpd32185): formula C3H4N2, charge 0, mass 68.078; SMILES C1=NC=NC1; InChIKey LGRQUXHYJBFGTM-UHFFFAOYSA-N; MetaCyc CPD-19703
crystal violet (cpd32186): formula C25H30N3, charge 1, mass 407.985; SMILES CN(C)c1ccc(C(=C2C=CC(=[N+](C)C)C=C2)c2ccc(N(C)C)cc2)cc1; InChIKey LGLFFNDHMLKUMI-UHFFFAOYSA-N; MetaCyc CPD-20944
1-palmitoyl-2-myristoyl-sn-glycero-3-phosphocholine (cpd32187): formula C38H76NO8P, charge 0, mass 705.994; SMILES CCCCCCCCCCCCCCCC(=O)OC[C@H](COP(=O)([O-])OCC[N+](C)(C)C)OC(=O)CCCCCCCCCCCCC; InChIKey UIXXHROAQSBBOV-PSXMRANNSA-N; synonyms (2R)-3-(hexadecanoyloxy)-2-(tetradecanoyloxy)propyl 2-(trimethylammonio)ethyl phosphate; 1-hexadecanoyl-2-tetradecanoyl-sn-glycero-3-phosphocholine; 1-hexadecanoyl-2-tetradecanoyl-sn-phosphatidylcholine; PC(16:0/14:0); MetaCyc CPD-20861; ChEBI 75304; reaction: Myristoyl-CoA + 1-Palmitoylglycerophosphocholine <=> CoA + 1-palmitoyl-2-myristoyl-sn-glycero-3-phosphocholine (rxn50736)
(3R,4S,5S,6R)-5-methoxy-4-[(2R,3R)-2-methyl-3-(3-methylbut-2-en-1-yl)oxiran-2-yl]-1-oxaspiro[2.5]octan-6-yl (chloroacetyl)carbamate (cpd32189): formula C19H28ClNO6, charge 0, mass 401.886; SMILES CO[C@@H]1[C@H](OC(=O)NC(=O)CCl)CC[C@]2(CO2)[C@H]1[C@@]1(C)O[C@@H]1CC=C(C)C; InChIKey MSHZHSPISPJWHW-PVDLLORBSA-N; synonyms AGM-1470; DRG-0148; O-(chloroacetylcarbamoyl)fumagillol; TNP-470; MetaCyc CPD-19224
(-)-ipsenol (cpd32190): formula C10H18O, charge 0, mass 154.252; SMILES C=CC(=C)C[C@H](O)CC(C)C; InChIKey RHAXCOKCIAVHPB-SNVBAGLBSA-N; MetaCyc CPD-15930
2,4-diamino-2,4,6-trideoxy-D-glucose (cpd32191): formula C6H15N2O3, charge 1, mass 164.204; SMILES C[C@@H](O)[C@@H]([NH3+])[C@H](O)[C@@H](N)C=O; InChIKey UOKKJQVOZSYEJM-JGWLITMVSA-O; synonyms aldehydo 2,4-diamino-2,4,6-trideoxy-D-glucose; aldehydo bacillosamine; bacillosamine; MetaCyc CPD-20922, CPD-20924
protodioscin (cpd32196): formula C51H84O22, charge 0, mass 1049.211; SMILES C[C@H](CC[C@@]1(O)O[C@H]2C[C@H]3[C@@H]4CC=C5C[C@@H](O[C@@H]6O[C@H](CO)[C@@H](O[C@@H]7O[C@@H](C)[C@H](O)[C@@H](O)[C@H]7O)[C@H](O)[C@H]6O[C@@H]6O[C@@H](C)[C@H](O)[C@@H](O)[C@H]6O)CC[C@]5(C)[C@H]4CC[C@]3(C)C2[C@@H]1C)CO[C@@H]1O[C@H](CO)[C@@H](O)[C@H](O)[C@H]1O; InChIKey LVTJOONKWUXEFR-UVPJVILJSA-N; MetaCyc CPD-15469; reaction: H2O + protodioscin <=> D-Glucose + 26-degluco-protodioscin (rxn44932)
3-hydroxy-4-methyloctanoate (cpd32197): formula C9H17O3, charge -1, mass 173.231; SMILES CCCCC(C)C(O)CC(=O)[O-]; InChIKey GUXUIBFKSWOPEY-UHFFFAOYSA-M; MetaCyc CPD-21089
luteolinidin 5-O-glucoside (cpd32199): formula C21H20O10, charge 0, mass 432.383; SMILES [O-]c1cc(O[C@@H]2O[C@H](CO)[C@@H](O)[C@H](O)[C@H]2O)c2ccc(-c3ccc(O)c(O)c3)[o+]c2c1; InChIKey RXQNESSHTIRLBK-YMQHIKHWSA-N; synonyms luteolinidin 5-O-beta-D-glucoside; MetaCyc CPD-15269; reaction: UDP-glucose + Luteolinidin => UDP + H+ + luteolinidin 5-O-glucoside (rxn41838)
thiocoraline (cpd32204): formula C48H55N10O12S6, charge -1, mass 1157.39; SMILES CSC[C@@H]1C(=O)SC[C@H](NC(=O)c2nc3ccccc3cc2O)C(=O)NCC(=O)N(C)[C@@H]2CSSC[C@H](C(=O)N1C)N(C)C(=O)CNC(=O)[C@@H](NC(=O)c1nc3ccccc3cc1[O-])CSC(=O)[C@@H](CSC)N(C)C2=O; InChIKey UPGGKUQISSWRJJ-XLTUSUNSSA-M; MetaCyc CPD-18540; reaction: O2 + thiocoraline dithiol <=> H2O2 + thiocoraline (rxn45971)
2-hexadecanoyl-3-O-beta-D-galactosyl-sn-glycerol (cpd32205): formula C25H48O9, charge 0, mass 492.649; SMILES CCCCCCCCCCCCCCCC(=O)O[C@H](CO)CO[C@@H]1O[C@H](CO)[C@H](O)[C@H](O)[C@H]1O; InChIKey HHTBBUKGYSPZCI-DISYYVGZSA-N; synonyms sn-1-lyso-2-16:0-MGDG; sn-1-lyso-2-16:0-monogalactosyldiacylglycerol; beta-D-galactopyranoside, (2R)-3-hydroxy-2-[(1-oxohexadecyl)oxy]propyl; MetaCyc CPD-15833; reaction: H2O + 1-(9Z-octadecenoyl)-2-hexadecanoyl-3-O-beta-D-galactosyl-sn-glycerol => H+ + Oleate + 2-hexadecanoyl-3-O-beta-D-galactosyl-sn-glycerol (rxn47554)
(2S)-2-[4-(2-methylpropyl)phenyl]propanoate (cpd32208): formula C13H17O2, charge -1, mass 205.276; SMILES CC(C)Cc1ccc([C@H](C)C(=O)[O-])cc1; InChIKey HEFNNWSXXWATRW-JTQLQIEISA-M; synonyms (+)-(S)-p-isobutylhydratropic acid; (2S)-2-(4-isobutylphenyl)propanoic acid; (2S)-2-[4-(2-methylpropyl)phenyl]propanoic acid; (S)-alpha-methyl-4-(2-methylpropyl)benzeneacetic acid; (S)-ibuprofen; IBUPROFEN; d-ibuproten; dexibuprofen; MetaCyc CPD-15516
pelargonidin 3-O-(6"-O-malyl-beta-D-glucoside) (cpd32209): formula C25H23O14, charge -1, mass 547.448; SMILES O=C(C[C@@H](O)C(=O)[O-])OC[C@H]1O[C@@H](Oc2cc3c([O-])cc(O)cc3[o+]c2-c2ccc(O)cc2)[C@H](O)[C@@H](O)[C@@H]1O; InChIKey MTZMEPTUCWLNRV-FOQZLENISA-M; MetaCyc CPD-15287; reaction: Pelargonidin 3-glucoside + 1-O-beta-D-malylglucose <=> D-Glucose + pelargonidin 3-O-(6"-O-malyl-beta-D-glucoside) (rxn47626)